MNXR198493: Rhamanosyl-N-acetylglucosamyl-undecaprenyl diphosphate O-acetyltransferase (LPS O16 antigen biosynthesis)

Reaction: acetyl-CoA (MNXM1104266) + Rhamanosyl-N-acetylglucosamyl-undecaprenyl diphosphate (MNXM1372292) = O-acetyl-rhamanosyl-N-acetylglucosamyl-undecaprenyl diphosphate (MNXM1370692) + CoA (MNXM727276)
Mass and charge balanced.

The same reaction in each source database:
- BiGG O16AT (Rhamanosyl-N-acetylglucosamyl-undecaprenyl diphosphate O-acetyltransferase (LPS O16 antigen biosynthesis)): O-acetyl-rhamanosyl-N-acetylglucosamyl-undecaprenyl diphosphate + Coenzyme A = Acetyl-CoA + Rhamanosyl-N-acetylglucosamyl-undecaprenyl diphosphate
